CRISPR system Cascade subunit CasB (casB, b2759, UniProt P76632)

Organism: Escherichia coli K-12 MG1655
General function: defense response to virus
Specific function: CRISPR (clustered regularly interspaced short palindromic repeat), is an adaptive immune system that provides protection against mobile genetic elements (viruses, transposable elements and conjugative plasmids). CRISPR clusters contain sequences complementary to antecedent mobile elements and target invading nucleic acids. CRISPR clusters are transcribed and processed into CRISPR RNA (crRNA).A component of Cascade, which participates in CRISPR interference, the third stage of CRISPR immunity. Cascade binds both crRNA and in a sequence-specific manner negatively supercoiled dsDNA target. This leads to the formation of an R-loop in which the crRNA binds the target DNA, displacing the noncomplementary strand. Cas3 is recruited to Cascade, nicks target DNA and then unwinds and cleaves the target, leading to DNA degradation and invader neutralization.

Gene Ontology
Function: defense response to virus; protein complex; RNA binding